# JAK1/STAT1/STAT3
Type: complex
Organism: Homo sapiens
Identifier: SIGNOR-C120
Members: JAK1, STAT1/STAT3

Targets:
- JAK1/STAT1/STAT3 (complex) up-regulates Fibrosis (phenotype) (indirect). PMID 30029643
- JAK1/STAT1/STAT3 (complex) up-regulates Proliferation (phenotype) (indirect). PMID 30029643